Protein lipoylation via endogenous pathway in Candida dubliniensis (strain CD36 / ATCC MYA-646 / CBS 7987 / NCPF 3949 / NRRL Y-17841) (Yeast)

Class: Protein modification

Sub-pathway: protein N(6)-(lipoyl)lysine from octanoyl-[acyl-carrier-protein]
Step 2 of 2: Lipoyl synthase, mitochondrial, gene CD36_42180, UniProt B9WFS9, EC 2.8.1.8
  [[Fe-S] cluster scaffold protein carrying a second [4Fe-4S](2+) cluster] + N(6)-octanoyl-L-lysyl-[protein] + 2 oxidized [2Fe-2S]-[ferredoxin] + 2 S-adenosyl-L-methionine + 4 H(+) = [[Fe-S] cluster scaffold protein] + N(6)-[(R)-dihydrolipoyl]-L-lysyl-[protein] + 4 Fe(3+) + 2 hydrogen sulfide + 2 5'-deoxyadenosine + 2 L-methionine + 2 reduced [2Fe-2S]-[ferredoxin] [RHEA:16585]
  Cofactors: [4Fe-4S] cluster
  Location: Mitochondrion
  Evidence for the pathway: by sequence model
